# His_leader regulon

Organism: Shewanella denitrificans OS217
Source: RegPrecise 3
Regulator type: RNA regulatory element
Size: 8 genes in 1 operons
Method: comparative genomics reconstruction; positions are relative to the first gene's start codon

Regulated operons:
Operon hisG-hisD-hisC-hisB-hisH-hisA-hisF-hisI
  Element: TGCACCATCATCACC... at -232 (score 49)
  hisG (Sden_1618): ATP phosphoribosyltransferase (EC 2.4.2.17)
  hisD (Sden_1617): Histidinol dehydrogenase (EC 1.1.1.23)
  hisC (Sden_1616): Histidinol-phosphate aminotransferase (EC 2.6.1.9)
  hisB (Sden_1615): Histidinol-phosphatase (EC 3.1.3.15) / Imidazoleglycerol-phosphate dehydratase (EC 4.2.1.19)
  hisH (Sden_1614): Imidazole glycerol phosphate synthase amidotransferase subunit (EC 2.4.2.-)
  hisA (Sden_1613): Phosphoribosylformimino-5-aminoimidazole carboxamide ribotide isomerase (EC 5.3.1.16)
  hisF (Sden_1612): Imidazole glycerol phosphate synthase cyclase subunit (EC 4.1.3.-)
  hisI (Sden_1611): Phosphoribosyl-AMP cyclohydrolase (EC 3.5.4.19) / Phosphoribosyl-ATP pyrophosphatase (EC 3.6.1.31)

Biological process: Histidine biosynthesis
Regulator family: RF00514
Regulog: His_leader - Shewanellaceae
